One subsystem of Published model iMP429_fixed, a genome-scale metabolic model of an organism that the file does not name: 53 reactions and 64 genes.
The model file names no subsystems; reactions are grouped by the subsystem or pathway that their identifiers have in BiGG, VMH, KEGG or MetaCyc, so a group may be only a fragment of its pathway.

1. N acetylgalactosamine PTS
   N Acetyl D galactosamine [extracellular space] + Phosphoenolpyruvate [cytosol] → N-Acetyl-D-galactosamine 6-phosphate [cytosol] + pyruvate [cytosol]
   Genes: stu1265 and stu1264

2. N Acetyl D glucosamine transport via PEPPyr PTS
   N-Acetyl-D-glucosamine [extracellular space] + Phosphoenolpyruvate [cytosol] → N-Acetyl-D-glucosamine 6-phosphate [cytosol] + pyruvate [cytosol]
   Genes: (stu0189 and stu1265 and stu1264) or (stu0190 and stu1265 and stu1264) or (stu0191 and stu1265 and stu1264) or (stu0192 and stu1265 and stu1264)

3. ATP synthase three protons for one ATP
   ADP [cytosol] + 3 H+ [extracellular space] + phosphate [cytosol] ⇌ ATP(4-) [cytosol] + H2O [cytosol] + 2 H+ [cytosol]
   Genes: stu0478 and stu0479 and stu0480 and stu0481 and stu0482 and stu0483 and stu0484 and stu0485

4. L aspartate transport via ABC system, EC 3.6.3.21
   L-Aspartate [extracellular space] + ATP(4-) [cytosol] + H2O [cytosol] → ADP [cytosol] + L-Aspartate [cytosol] + H+ [cytosol] + phosphate [cytosol]
   Genes: (stu0605 and stu0606) or (stu0875 and stu0876 and stu0877) or (stu0158 and stu0159) or (stu1161 and stu1162 and stu1163 and stu1164) or (stu1579 and stu1580 and stu1581 and stu1582) or (stu1652 and stu1653 and stu1654)

5. ferrichrome transport via ABC system
   ATP(4-) [cytosol] + Ferrichrome [extracellular space] + H2O [cytosol] → ADP [cytosol] + Ferrichrome [cytosol] + H+ [cytosol] + phosphate [cytosol]
   Genes: stu1027 and stu1025 and stu1026

6. L glutamine transport via ABC system, EC 3.6.3.21
   ATP(4-) [cytosol] + L-Glutamine [extracellular space] + H2O [cytosol] → ADP [cytosol] + L-Glutamine [cytosol] + H+ [cytosol] + phosphate [cytosol]
   Genes: (stu0605 and stu0606) or (stu0875 and stu0876 and stu0877) or (stu0158 and stu0159) or (stu1161 and stu1162 and stu1163 and stu1164) or (stu1579 and stu1580 and stu1581 and stu1582) or (stu1652 and stu1653 and stu1654)

7. L glutamate transport via ABC system, EC 3.6.3.21
   ATP(4-) [cytosol] + L-Glutamate [extracellular space] + H2O [cytosol] → ADP [cytosol] + L-Glutamate [cytosol] + H+ [cytosol] + phosphate [cytosol]
   Genes: (stu0605 and stu0606) or (stu0875 and stu0876 and stu0877) or (stu0158 and stu0159) or (stu1161 and stu1162 and stu1163 and stu1164) or (stu1579 and stu1580 and stu1581 and stu1582) or (stu1652 and stu1653 and stu1654)

8. L-glutamate transport via proton symport, reversible
   L-Glutamate [extracellular space] + H+ [extracellular space] ⇌ L-Glutamate [cytosol] + H+ [cytosol]

9. glycine betaine transport via ABC system
   ATP(4-) [cytosol] + Glycine betaine [extracellular space] + H2O [cytosol] → ADP [cytosol] + Glycine betaine [cytosol] + H+ [cytosol] + phosphate [cytosol]
   Genes: stu1312 and stu1311 and stu1310

10. L isoleucine transport via ABC system
   ATP(4-) [cytosol] + H2O [cytosol] + L-Isoleucine [extracellular space] → ADP [cytosol] + H+ [cytosol] + L-Isoleucine [cytosol] + phosphate [cytosol]
   Genes: stu0359 and stu0360 and stu0361 and stu0362 and stu0363

11. L-isoleucine reversible transport via proton symport
   H+ [extracellular space] + L-Isoleucine [extracellular space] ⇌ H+ [cytosol] + L-Isoleucine [cytosol]
   Genes: stu1357

12. L leucine transport via ABC system
   ATP(4-) [cytosol] + H2O [cytosol] + L-Leucine [extracellular space] → ADP [cytosol] + H+ [cytosol] + L-Leucine [cytosol] + phosphate [cytosol]
   Genes: stu0359 and stu0360 and stu0361 and stu0362 and stu0363

13. L-leucine reversible transport via proton symport
   H+ [extracellular space] + L-Leucine [extracellular space] ⇌ H+ [cytosol] + L-Leucine [cytosol]
   Genes: stu1357

14. maltohexaose transport via ABC system
   ATP(4-) [cytosol] + H2O [cytosol] + Maltohexaose [extracellular space] → ADP [cytosol] + H+ [cytosol] + Maltohexaose [cytosol] + phosphate [cytosol]

15. Maltotriose transport via ABC system, EC 3.6.3
   ATP(4-) [cytosol] + H2O [cytosol] + Maltotriose [extracellular space] → ADP [cytosol] + H+ [cytosol] + Maltotriose [cytosol] + phosphate [cytosol]

16. maltose transport via ABC system, EC 3.6.3.19
   ATP(4-) [cytosol] + H2O [cytosol] + Maltose [extracellular space] → ADP [cytosol] + H+ [cytosol] + Maltose [cytosol] + phosphate [cytosol]

17. D-methionine transport via ABC system
   ATP(4-) [cytosol] + H2O [cytosol] + D-Methionine [extracellular space] → ADP [cytosol] + H+ [cytosol] + D-Methionine [cytosol] + phosphate [cytosol]
   Genes: (stu0605 and stu0606) or (stu0875 and stu0876 and stu0877) or (stu0158 and stu0159) or (stu1161 and stu1162 and stu1163 and stu1164) or (stu1579 and stu1580 and stu1581 and stu1582) or (stu1652 and stu1653 and stu1654)

18. L-methionine S-oxide transport via ABC system
   ATP(4-) [cytosol] + H2O [cytosol] + L-Methionine Sulfoxide [extracellular space] → ADP [cytosol] + H+ [cytosol] + L-Methionine Sulfoxide [cytosol] + phosphate [cytosol]
   Genes: (stu0605 and stu0606) or (stu0875 and stu0876 and stu0877) or (stu0158 and stu0159) or (stu1161 and stu1162 and stu1163 and stu1164) or (stu1579 and stu1580 and stu1581 and stu1582) or (stu1652 and stu1653 and stu1654)

19. L-methionine R-oxide transport via ABC system
   ATP(4-) [cytosol] + H2O [cytosol] + L-methionine-R-sulfoxide [extracellular space] → ADP [cytosol] + H+ [cytosol] + L-methionine-R-sulfoxide [cytosol] + phosphate [cytosol]
   Genes: (stu0605 and stu0606) or (stu0875 and stu0876 and stu0877) or (stu0158 and stu0159) or (stu1161 and stu1162 and stu1163 and stu1164) or (stu1579 and stu1580 and stu1581 and stu1582) or (stu1652 and stu1653 and stu1654)

20. L methionine transport via ABC system
   ATP(4-) [cytosol] + H2O [cytosol] + L-Methionine [extracellular space] → ADP [cytosol] + H+ [cytosol] + L-Methionine [cytosol] + phosphate [cytosol]
   Genes: (stu0605 and stu0606) or (stu0875 and stu0876 and stu0877) or (stu0158 and stu0159) or (stu1161 and stu1162 and stu1163 and stu1164) or (stu1579 and stu1580 and stu1581 and stu1582) or (stu1652 and stu1653 and stu1654)

21. manganese transport via ABC system, EC 3.6.3.35
   ATP(4-) [cytosol] + H2O [cytosol] + Mn2+ [extracellular space] → ADP [cytosol] + H+ [cytosol] + Mn2+ [cytosol] + phosphate [cytosol]
   Genes: stu0860

22. milk peptide ABC transport
   2 ATP(4-) [cytosol] + 2 H2O [cytosol] + 0.001 average milk derived peptide [extracellular space] → 2 ADP [cytosol] + 2 H+ [cytosol] + 0.001 average milk derived peptide [cytosol] + 2 phosphate [cytosol]

23. phosphate transport via ABC system, EC 3.6.3.27
   ATP(4-) [cytosol] + H2O [cytosol] + phosphate [extracellular space] → ADP [cytosol] + H+ [cytosol] + 2 phosphate [cytosol]
   Genes: stu1001 and stu1002 and stu1003 and stu1004 and stu1005 and stu1006

24. proline betaine transport in via ABC system, EC 3.6.3.32
   ATP(4-) [cytosol] + H2O [cytosol] + proline_betaine [extracellular space] → ADP [cytosol] + H+ [cytosol] + phosphate [cytosol] + proline_betaine [cytosol]
   Genes: stu1312 and stu1311 and stu1310

25. putrescine transport via ABC system, EC 3.6.3.31
   ATP(4-) [cytosol] + H2O [cytosol] + Putrescine [extracellular space] → ADP [cytosol] + H+ [cytosol] + phosphate [cytosol] + Putrescine [cytosol]
   Genes: stu1538 and stu1537 and stu1536 and stu1535

26. spermidine transport via ABC system, EC 3.6.3.31
   ATP(4-) [cytosol] + H2O [cytosol] + Spermidine [extracellular space] → ADP [cytosol] + H+ [cytosol] + phosphate [cytosol] + Spermidine [cytosol]
   Genes: stu1538 and stu1537 and stu1536 and stu1535

27. thiamine transport via ABC system
   ATP(4-) [cytosol] + H2O [cytosol] + Thiamin [extracellular space] → ADP [cytosol] + H+ [cytosol] + phosphate [cytosol] + Thiamin [cytosol]

28. L valine transport via ABC system
   ATP(4-) [cytosol] + H2O [cytosol] + L-Valine [extracellular space] → ADP [cytosol] + H+ [cytosol] + phosphate [cytosol] + L-Valine [cytosol]
   Genes: stu0359 and stu0360 and stu0361 and stu0362 and stu0363

29. L-valine reversible transport via proton symport
   H+ [extracellular space] + L-Valine [extracellular space] ⇌ H+ [cytosol] + L-Valine [cytosol]
   Genes: stu1357

30. zinc transport via ABC system, EC 3.6.3.5
   ATP(4-) [cytosol] + H2O [cytosol] + Zinc [extracellular space] → ADP [cytosol] + H+ [cytosol] + phosphate [cytosol] + Zinc [cytosol]
   Genes: stu0186 and stu0187 and stu0860

31. Bile acid transport in via sodium symport
   Bile_acid [extracellular space] + Sodium [extracellular space] → Bile_acid [cytosol] + Sodium [cytosol]
   Genes: stu1330

32. Dihydroxyacetone transport via facilitated diffusion
   Dihydroxyacetone [extracellular space] ⇌ Dihydroxyacetone [cytosol]

33. diacetyl diffusion
   Diacetyl [cytosol] ⇌ Diacetyl [extracellular space]

34. folate transport via proton simport
   Folate [extracellular space] + H+ [extracellular space] ⇌ Folate [cytosol] + H+ [cytosol]

35. formate transport in via proton symport
   Formate [extracellular space] + H+ [extracellular space] ⇌ Formate [cytosol] + H+ [cytosol]

36. Galactitol transport via PEPPyr PTS
   Galactitol [extracellular space] + Phosphoenolpyruvate [cytosol] → Galactitol 1-phosphate [cytosol] + pyruvate [cytosol]
   Genes: stu1265 and stu1264

37. D glucose transport via PEPPyr PTS
   D-Glucose [extracellular space] + Phosphoenolpyruvate [cytosol] → D-Glucose 6-phosphate [cytosol] + pyruvate [cytosol]
   Genes: stu1265 and stu1264

38. L-histidine reversible transport via proton symport
   H+ [extracellular space] + L-Histidine [extracellular space] ⇌ H+ [cytosol] + L-Histidine [cytosol]

39. lactosegalactose exchange
   D-Galactose [cytosol] + Lactose [extracellular space] ⇌ D-Galactose [extracellular space] + Lactose [cytosol]

40. MalateLactate exchange
   L-Lactate [cytosol] + L-Malate [extracellular space] → L-Lactate [extracellular space] + L-Malate [cytosol]
   Genes: stu0188

41. L-malate reversible transport via proton symport
   H+ [extracellular space] + L-Malate [extracellular space] ⇌ H+ [cytosol] + L-Malate [cytosol]
   Genes: stu0188

42. D mannose transport via PEPPyr PTS
   D-Mannose [extracellular space] + Phosphoenolpyruvate [cytosol] → D-Mannose 6-phosphate [cytosol] + pyruvate [cytosol]
   Genes: stu0331 and stu0332 and stu0333 and stu1265 and stu1264

43. mannitol transport via PEPPyr PTS
   D-Mannitol [extracellular space] + Phosphoenolpyruvate [cytosol] → D-Mannitol 1-phosphate [cytosol] + pyruvate [cytosol]
   Genes: stu1265 and stu1264

44. L-phenylalanine reversible transport via proton symport
   H+ [extracellular space] + L-Phenylalanine [extracellular space] ⇌ H+ [cytosol] + L-Phenylalanine [cytosol]

45. pyridoxamine transport
   H+ [extracellular space] + Pyridoxamine [extracellular space] ⇌ H+ [cytosol] + Pyridoxamine [cytosol]

46. riboflavin transport in via proton symport
   H+ [extracellular space] + Riboflavin [extracellular space] → H+ [cytosol] + Riboflavin [cytosol]

47. L-serine reversible transport via proton symport
   H+ [extracellular space] + L-Serine [extracellular space] ⇌ H+ [cytosol] + L-Serine [cytosol]

48. sucrose transport via PEPPyr PTS
   Phosphoenolpyruvate [cytosol] + Sucrose [extracellular space] → pyruvate [cytosol] + Sucrose 6-phosphate [cytosol]
   Genes: stu1734 and stu1265 and stu1264

49. L-threonine reversible transport via proton symport
   H+ [extracellular space] + L-Threonine [extracellular space] ⇌ H+ [cytosol] + L-Threonine [cytosol]

50. trehalose transport via PEPPyr PTS, EC 2.7.1.69
   Phosphoenolpyruvate [cytosol] + Trehalose [extracellular space] → pyruvate [cytosol] + alpha,alpha'-Trehalose 6-phosphate [cytosol]
   Genes: stu1265 and stu1264

51. L-tryptophan reversible transport via proton symport
   H+ [extracellular space] + L-Tryptophan [extracellular space] ⇌ H+ [cytosol] + L-Tryptophan [cytosol]

52. L-tyrosine reversible transport via proton symport
   H+ [extracellular space] + L-Tyrosine [extracellular space] ⇌ H+ [cytosol] + L-Tyrosine [cytosol]

53. uracil transport in via proton symport
   H+ [extracellular space] + Uracil [extracellular space] → H+ [cytosol] + Uracil [cytosol]
   Genes: stu0524

Genes: stu1265, stu1264, stu0189, stu0190, stu0191, stu0192, stu0605, stu0606, stu0875, stu0876, stu0877, stu0158, stu0159, stu1161, stu1162, stu1163, stu1164, stu1579, stu1580, stu1581, stu1582, stu1652, stu1653, stu1654, stu0478, stu0479, stu0480, stu0481, stu0482, stu0483, stu0484, stu0485, stu1330, stu1027, stu1025, stu1026, stu1312, stu1311, stu1310, stu0359, stu0360, stu0361, stu0362, stu0363, stu1357, stu0188, stu0331, stu0332, stu0333, stu0860, stu1001, stu1002, stu1003, stu1004, stu1005, stu1006, stu1538, stu1537, stu1536, stu1535, stu1734, stu0524, stu0186, stu0187

Subsystem: Transport